Seed development

Organism: Oryza sativa
Source: Plant Reactome R-OSA-9623902; GO: seed development (GO:0048316)

Parent pathway: Reproductive structure development
Child pathways:
- Regulation of embryo development
- Endosperm morphogenesis
- Regulatory network of nutrient accumulation
- Regulation of seed size

Participating genes (sub-pathways included) (268): A3A4X1, ADL1, AGPL1, AGPL2, AGPL3, AGPL4, AGPS1, AGPS2, AP2-1, ARF11, ARF12, ARF13, ARF14, ARF15, ARF16, ARF17, ARF18, ARF2, ARF22, ARF23, ARF24, ARF3, ARF4, ARF7, ARF9, ASB1, BHLH154, BKI1, BSK1-2, BSL1, BSL2, BZR1, BZR2, BZR4, CIN2, CR4, CYCB1-1, DEP1, DLT, DOF3, DPE1, FZP, G1L5, GA2OX3, GCD1, GF14A, GF14B, GF14C, GF14D, GF14E, GF14F, GF14G, GF14H, GIF1, GPA3, GRF4, GRF6, GS5, GW2, GW7, HAZ1, IAA10, IAA11, IAA13, IAA17, IAA18, IAA19, IAA2, IAA20, IAA21, IAA25, IAA27, IAA3, IAA30, IAA4, IAA5, IAA7, IAA8, IAA9, IBH1, ISA1, ISA2, ISA3, KRP1, KRP3, LAC13, LFL1, LIC, LOC4325864, LOC4325939, LOC4326957, LOC4327547, LOC4328443, LOC4328856, LOC4329532, LOC4329672, LOC4330517, LOC4330816, LOC4331448, LOC4333525, LOC4333973, LOC4334141, LOC4335042, LOC4335790, LOC4336076, LOC4336523, LOC4337192, LOC4337309, LOC4337873, LOC4338011, LOC4338629, LOC4339426, LOC4340170, LOC4340565, LOC4340567, LOC4342117, LOC4343736, LOC4343837, LOC4343840, LOC4344832, LOC4346068, LOC4346133, LOC4350002, LOC4350197, LOC4350915, LOC9266624, LOC9268881, LOC9269602, LOC_OS01G37800.1, LOC_OS06G35814.1, LOC_Os01g13520, LOC_Os02g52230, LOC_Os02g56580, LOC_Os03g08850, LOC_Os08g05820, LOC_Os09g29930, LOC_Os10g36390, LOC_Os12g04000, MADS1, MADS29, MADS34, MADS6, MPK1, ORK1, OSH1, Os01g0626400, Os01g0656400, Os01g0691700, Os01g0720600, Os01g0856900, Os02g0202400, Os02g0224200, Os02g0715000, Os03g0123300, Os03g0132800, Os03g0167700, Os03g0328000, Os03g0407400, Os03g0639300, Os03g0681800, Os03g0712700, Os03g0776000, Os03g0844500, Os04g0395600, Os04g0624600, Os04g0645100, Os05g0150500, Os05g0187500, Os05g0380300, Os05g0458600, Os06g0256500, Os06g0287700, Os06g0367100, Os06g0476200, Os06g0563300, Os07g0143200, Os07g0412100, Os07g0447800, Os07g0523600, Os07g0563300, Os07g0603300, Os07g0603700, Os08T0509600, Os08g0187800, Os08g0456600, Os09g0284200, Os09g0475400, Os10g0189100, Os10g0476600, Os10g0571300, Os11g0117500, Os11g0141000, Os11g0515500, Os12g0529400, Os12g0610200, OsPUL, OsSBE4, PDIL1-1, PHT1-4, PIL13, PIN1A, PIN1B, PIN1C, PIN3A, PIN3B, PIN5C, PIN9, PP2A1, PP2A2, PP2A4, PUL, Q0JPS3, Q259U8, Q5JL97, Q7Y0A8, RAB5A, RAC5, RAC6, RBE3, RGB1, RISBZ1, ROC1, SBE1, SBEI, SBEIII, SCP26, SPL13, SPL14, SPL16, SRS5, SS1, SSII-1, SSII-2, SSII-3, SSIIIA, TAWAWA1, TB1, TF1, TPR1, TPR2, TPR3, TUBA, VPE1, VPS9A, WAXY, WRKY18, WRKY78, bp-5, ebp-89, miR156a, miR156b, miR156c, miR156d, miR156e, miR156f, miR156g, miR156h, miR156i, miR156j, miR156k, miR156l, miR396b, miR396c, miR396d, miR397a, miR397b, pgi, pho1
Oryza sativa Indica Group genes: BAK1, OsI_16145, OsI_21286, PP2A3